Reactions and enzymes of one metabolic pathway
1. 5,6-dihydrouracil + H2O = 3-ureidopropanoate
   enzyme: maleimide hydrolase (EC 3.5.2.16); dihydropyrimidinase (EC 3.5.2.2) [Homo sapiens DPYS; Mus musculus Dpys; Arabidopsis thaliana PYD2]
   note: natural substrates
   ids: KEGG R02269; MetaCyc DIHYDROPYRIMIDINASE-RXN; SABIO-RK 503; BRENDA BR22718
2. 5,6-dihydrouracil + NAD+ = uracil + NADH + H+
   enzyme: dihydropyrimidine dehydrogenase (NAD+) (EC 1.3.1.1) [Escherichia coli K-12 preA, preT]; dihydropyrimidine dehydrogenase (NADP+) (EC 1.3.1.2) [Homo sapiens DPYD; Mus musculus Dpyd; Arabidopsis thaliana PYD1]
   note: natural substrates
   ids: KEGG R00977; MetaCyc DIHYDROURACIL-DEHYDROGENASE-NAD+-RXN; SABIO-RK 470; BRENDA BR33754
3. 5,6-dihydrouracil + NADP+ = uracil + NADPH + H+
   enzyme: dihydropyrimidine dehydrogenase (NAD+) (EC 1.3.1.1) [Escherichia coli K-12 preA, preT]; dihydropyrimidine dehydrogenase (NADP+) (EC 1.3.1.2) [Homo sapiens DPYD; Mus musculus Dpyd; Arabidopsis thaliana PYD1]
   note: natural substrates
   ids: KEGG R00978; MetaCyc 1.3.1.2-RXN; SABIO-RK 471; BRENDA BR33762
4. L-aspartate = beta-alanine + CO2
   enzyme: aspartate 1-decarboxylase (EC 4.1.1.11) [Homo sapiens CSAD, GADL1; Mus musculus Csad, Gadl1; Escherichia coli K-12 panD; Bacillus subtilis subsp. subtilis str. 168 panD]; glutamate decarboxylase (EC 4.1.1.15) [Homo sapiens GAD1, GAD2; Mus musculus Gad1, Gad2; Saccharomyces cerevisiae S288C GAD1; Escherichia coli K-12 gadA, gadB; Arabidopsis thaliana GAD1, GAD2, GAD3, GAD4, GAD5]; tyrosine decarboxylase (EC 4.1.1.25) [Arabidopsis thaliana TYRDC]; sulfinoalanine decarboxylase (EC 4.1.1.29) [Homo sapiens CSAD, GADL1; Mus musculus Csad, Gadl1]
   note: natural substrates
   ids: KEGG R00489; MetaCyc ASPDECARBOX-RXN; SABIO-RK 921; BRENDA BR272
5. 2 pyruvate = 2-acetolactate + CO2
   enzyme: pyruvate decarboxylase (EC 4.1.1.1) [Arabidopsis thaliana PDC1, PDC2, PDC3, PDC4]; acetolactate synthase (EC 2.2.1.6) [Saccharomyces cerevisiae S288C ILV2; Escherichia coli K-12 ilvB, ilvG, ilvH, ilvI, ilvM, ilvN; Arabidopsis thaliana ALS; Bacillus subtilis subsp. subtilis str. 168 ilvB, ilvH, alsS]
   note: TPP-dependent enzymatic reaction (R00014+R03050); TPP-dependent enzymatic reaction (R00014+R04672); natural substrates
   ids: KEGG R00006,R00226; MetaCyc ACETOLACTSYN-RXN; SABIO-RK 6473,749; BRENDA BR37100,BS386675
6. (2R)-2,3-dihydroxy-3-methylbutanoate + NADP+ = (2S)-2-hydroxy-2-methyl-3-oxobutanoate + NADPH + H+
   enzyme: ketol-acid reductoisomerase [NAD(P)+] (EC 1.1.1.383); ketol-acid reductoisomerase (NADP+) (EC 1.1.1.86) [Saccharomyces cerevisiae S288C ILV5; Escherichia coli K-12 ilvC; Arabidopsis thaliana At3g58610; Bacillus subtilis subsp. subtilis str. 168 ilvC]
   note: NAD+ (see R10916); natural substrates
   ids: KEGG R04439; MetaCyc ACETOLACTREDUCTOISOM-RXN,RXN-16061; SABIO-RK 4125; BRENDA BR47598
7. N-[(R)-pantothenoyl]-L-cysteine = pantetheine + CO2
   enzyme: pantothenoylcysteine decarboxylase (EC 4.1.1.30)
   note: natural substrates
   ids: KEGG R02972; MetaCyc PANTOTHENOYLCYSTEINE-DECARBOXYLASE-RXN; BRENDA BR48353
8. CTP + (R)-4'-phosphopantothenate + L-cysteine = CMP + diphosphate + N-[(R)-4'-phosphopantothenoyl]-L-cysteine
   enzyme: phosphopantothenate-cysteine ligase (CTP) (EC 6.3.2.5) [Saccharomyces cerevisiae S288C CAB2; Escherichia coli K-12 coaBC; Arabidopsis thaliana PPCS2; Bacillus subtilis subsp. subtilis str. 168 coaBC]
   note: natural substrates
   ids: KEGG R04231; MetaCyc P-PANTOCYSLIG-RXN; SABIO-RK 3942; BRENDA BR48388
9. ATP + (R)-4'-phosphopantothenate + L-cysteine = AMP + diphosphate + N-[(R)-4'-phosphopantothenoyl]-L-cysteine
   enzyme: phosphopantothenate-cysteine ligase (ATP) (EC 6.3.2.51) [Homo sapiens PPCS; Mus musculus Ppcs; Arabidopsis thaliana PPCS1]
   note: natural substrates
   ids: KEGG R04230; MetaCyc RXN66-555; BRENDA BR52070
10. (R)-pantetheine + H2O = (R)-pantothenate + 2-aminoethanethiol
   enzyme: pantetheine hydrolase (EC 3.5.1.92) [Homo sapiens VNN1, VNN2; Mus musculus Vnn1]
   note: natural substrates
   ids: KEGG R02973; MetaCyc 3.5.1.92-RXN; BRENDA BR48644
11. spermine + O2 + H2O = spermidine + 3-aminopropanal + H2O2
   enzyme: N1-acetylpolyamine oxidase (EC 1.5.3.13) [Homo sapiens PAOX; Mus musculus Paox]; spermine oxidase (EC 1.5.3.16) [Homo sapiens SMOX; Mus musculus Smox; Arabidopsis thaliana PAO1, PAO4]; non-specific polyamine oxidase (EC 1.5.3.17) [Saccharomyces cerevisiae S288C FMS1; Arabidopsis thaliana PAO1, PAO3]
   note: natural substrates
   ids: KEGG R09076; MetaCyc RXN-9015; SABIO-RK 7728; BRENDA BR48997
12. L-valine + 2-oxoglutarate = 3-methyl-2-oxobutanoate + L-glutamate
   enzyme: 2-aminoadipate transaminase (EC 2.6.1.39) [Homo sapiens AADAT; Mus musculus Aadat; Saccharomyces cerevisiae S288C ARO8]; branched-chain-amino-acid transaminase (EC 2.6.1.42) [Homo sapiens BCAT1, BCAT2; Mus musculus Bcat1, Bcat2; Saccharomyces cerevisiae S288C BAT1, BAT2; Escherichia coli K-12 ilvE; Arabidopsis thaliana BCAT1, BCAT2, BCAT3, BCAT5, BCAT6; Bacillus subtilis subsp. subtilis str. 168 ilvE, ilvK]; leucine transaminase (EC 2.6.1.6); valine-pyruvate transaminase (EC 2.6.1.66) [Escherichia coli K-12 avtA]; (R)-amine:2-oxo acid transaminase (EC 2.6.1.B21)
   note: Also acts on L-isoleucine and L-leucine.; natural substrates
   ids: KEGG R01214; MetaCyc BRANCHED-CHAINAMINOTRANSFERVAL-RXN; SABIO-RK 1446; BRENDA BS356553
13. 5,10-methylenetetrahydrofolate + 3-methyl-2-oxobutanoate + H2O = tetrahydrofolate + 2-dehydropantoate
   enzyme: 3-methyl-2-oxobutanoate hydroxymethyltransferase (EC 2.1.2.11) [Saccharomyces cerevisiae S288C ECM31; Escherichia coli K-12 panB; Arabidopsis thaliana KPHMT1, KPHMT2; Bacillus subtilis subsp. subtilis str. 168 panB]
   note: multi-step reaction; natural substrates, multi-step reaction
   ids: KEGG R01226; MetaCyc 3-CH3-2-OXOBUTANOATE-OH-CH3-XFER-RXN; SABIO-RK 1455; BRENDA BR43940
14. (R)-2,3-Dihydroxy-3-methylbutanoate <=> 3-Methyl-2-oxobutanoic acid + H2O
   enzyme: dihydroxy-acid dehydratase (EC 4.2.1.9) [Saccharomyces cerevisiae S288C ILV3; Escherichia coli K-12 ilvD; Arabidopsis thaliana DHAD; Bacillus subtilis subsp. subtilis str. 168 ilvD]
   note: natural substrates
   ids: KEGG R04441; MetaCyc DIHYDROXYISOVALDEHYDRAT-RXN
15. Dephospho-CoA + H2O <=> Pantetheine 4'-phosphate + AMP
   enzyme: nucleotide diphosphatase (EC 3.6.1.9) [Homo sapiens ASMTL, ENPP1, ENPP3, NUDT15; Mus musculus Enpp1, Enpp3, Nudt15; Saccharomyces cerevisiae S288C NPP1, NPP2, YOR111W; Escherichia coli K-12 yhdE, nudI; Bacillus subtilis subsp. subtilis str. 168 maf]
   note: natural substrates
   ids: KEGG R03036
16. Pantothenate + 2 Reduced acceptor <=> Pantothenol + 2 Acceptor + H2O
   enzyme: no enzyme assigned
   note: two-step reaction   oxidoreduction; natural substrates, generic
   ids: KEGG R03927
17. ATP + N-((R)-Pantothenoyl)-L-cysteine <=> ADP + (R)-4'-Phosphopantothenoyl-L-cysteine
   enzyme: pantothenate kinase (EC 2.7.1.33) [Homo sapiens PANK1, PANK2, PANK3; Mus musculus Pank1, Pank2, Pank3; Saccharomyces cerevisiae S288C CAB1; Escherichia coli K-12 coaA; Arabidopsis thaliana PANK1, PANK2; Bacillus subtilis subsp. subtilis str. 168 coaA, coaX]
   note: natural substrates
   ids: KEGG R04391
18. 3-ureidopropanoate + H2O = beta-alanine + CO2 + NH3
   enzyme: beta-ureidopropionase (EC 3.5.1.6) [Homo sapiens UPB1; Mus musculus Upb1; Arabidopsis thaliana PYD3]
   note: natural substrates
   ids: KEGG R00905; MetaCyc BETA-UREIDOPROPIONASE-RXN; SABIO-RK 461; BRENDA BR19250
19. ATP + (R)-pantoate + beta-alanine = AMP + diphosphate + (R)-pantothenate
   enzyme: pantoate-beta-alanine ligase (AMP-forming) (EC 6.3.2.1) [Saccharomyces cerevisiae S288C PAN6; Escherichia coli K-12 panC; Arabidopsis thaliana At5g48840; Bacillus subtilis subsp. subtilis str. 168 panC]
   note: natural substrates
   ids: KEGG R02473; MetaCyc PANTOATE-BETA-ALANINE-LIG-RXN; SABIO-RK 2406; BRENDA BR101
20. ATP + (R)-4-phosphopantoate + beta-alanine = AMP + diphosphate + (R)-4'-phosphopantothenate
   enzyme: 4-phosphopantoate-beta-alanine ligase (EC 6.3.2.36)
   note: natural substrates
   ids: KEGG R09379; MetaCyc RXN-11781; BRENDA BR49268,BS407112
21. ATP + pantetheine = ADP + pantetheine 4'-phosphate
   enzyme: pantothenate kinase (EC 2.7.1.33) [Homo sapiens PANK1, PANK2, PANK3; Mus musculus Pank1, Pank2, Pank3; Saccharomyces cerevisiae S288C CAB1; Escherichia coli K-12 coaA; Arabidopsis thaliana PANK1, PANK2; Bacillus subtilis subsp. subtilis str. 168 coaA, coaX]; pantetheine kinase (EC 2.7.1.34)
   note: natural substrates
   ids: KEGG R02971; MetaCyc PANTETHEINE-KINASE-RXN; BRENDA BR48064
22. N-[(R)-4'-phosphopantothenoyl]-L-cysteine = pantotheine 4'-phosphate + CO2
   enzyme: phosphopantothenoylcysteine decarboxylase (EC 4.1.1.36) [Homo sapiens PPCDC; Mus musculus Ppcdc; Escherichia coli K-12 coaBC; Arabidopsis thaliana HAL3A, HAL3B; Bacillus subtilis subsp. subtilis str. 168 coaBC]
   note: natural substrates
   ids: KEGG R03269; MetaCyc P-PANTOCYSDECARB-RXN; SABIO-RK 3090; BRENDA BR295
23. (R)-pantothenate + H2O = (R)-pantoate + beta-alanine
   enzyme: pantothenase (EC 3.5.1.22)
   note: natural substrates
   ids: KEGG R02474; MetaCyc PANTOTHENASE-RXN; BRENDA BR19240,BS116222
24. ATP + (R)-pantothenate = ADP + (R)-4'-phosphopantothenate
   enzyme: pantoate kinase (EC 2.7.1.169); pantothenate kinase (EC 2.7.1.33) [Homo sapiens PANK1, PANK2, PANK3; Mus musculus Pank1, Pank2, Pank3; Saccharomyces cerevisiae S288C CAB1; Escherichia coli K-12 coaA; Arabidopsis thaliana PANK1, PANK2; Bacillus subtilis subsp. subtilis str. 168 coaA, coaX]
   note: natural substrates
   ids: KEGG R03018; MetaCyc PANTOTHENATE-KIN-RXN; SABIO-RK 2868; BRENDA BR47773
25. 3-aminopropanal + NAD+ + H2O = 3-aminopropanoate + NADH + H+
   enzyme:  (EC 1.2.1); aminobutyraldehyde dehydrogenase (EC 1.2.1.19) [Homo sapiens ALDH1A1, ALDH9A1, ALDH2; Mus musculus Aldh1a1, Aldh9a1, Aldh2; Escherichia coli K-12 patD, puuC; Arabidopsis thaliana ALDH10A8, ALDH10A9]; succinate-semialdehyde dehydrogenase (NAD+) (EC 1.2.1.24) [Homo sapiens ALDH2, ALDH5A1; Mus musculus Aldh2, Aldh5a1; Escherichia coli K-12 puuC; Arabidopsis thaliana ALDH5F1]; aldehyde dehydrogenase (NAD+) (EC 1.2.1.3) [Homo sapiens ALDH1A1, ALDH1B1, ALDH3A2, ALDH3B2, ALDH7A1, ALDH9A1, ALDH2; Mus musculus Aldh1a1, Aldh1a7, Aldh1b1, Aldh3a2, Aldh3b2, Aldh3b3, Aldh7a1, Aldh9a1, Aldh2; Saccharomyces cerevisiae S288C ALD2, ALD3, HFD1; Arabidopsis thaliana ALDH22A1, ALDH2B4, ALDH2B7, ALDH2C4, ALDH3F1, ALDH3H1, ALDH3I1, ALDH7B4; Bacillus subtilis subsp. subtilis str. 168 ywdH, aldX, dhaS, aldY]; 4-trimethylammoniobutyraldehyde dehydrogenase (EC 1.2.1.47) [Homo sapiens ALDH9A1; Mus musculus Aldh9a1; Arabidopsis thaliana ALDH10A8, ALDH10A9]; aldehyde dehydrogenase [NAD(P)+] (EC 1.2.1.5) [Homo sapiens ALDH3A1, ALDH3B1; Mus musculus Aldh3a1, Aldh3b1; Saccharomyces cerevisiae S288C ALD4]; betaine-aldehyde dehydrogenase (EC 1.2.1.8) [Homo sapiens ALDH7A1; Mus musculus Aldh7a1; Escherichia coli K-12 betA, betB; Arabidopsis thaliana ALDH10A8, ALDH10A9; Bacillus subtilis subsp. subtilis str. 168 gbsA]; L-glutamate gamma-semialdehyde dehydrogenase (EC 1.2.1.88) [Homo sapiens ALDH4A1; Mus musculus Aldh4a1; Saccharomyces cerevisiae S288C PUT2; Escherichia coli K-12 putA; Arabidopsis thaliana ALDH12A1; Bacillus subtilis subsp. subtilis str. 168 putC, rocA]
   note: natural substrates
   ids: KEGG R00904; MetaCyc RXN-12332,RXN-6382_WOP; BRENDA BS189116
26. ATP + pantetheine 4'-phosphate = diphosphate + 3'-dephospho-CoA
   enzyme: pantetheine-phosphate adenylyltransferase (EC 2.7.7.3) [Homo sapiens COASY; Mus musculus Coasy; Saccharomyces cerevisiae S288C CAB4; Escherichia coli K-12 coaD; Arabidopsis thaliana COAD; Bacillus subtilis subsp. subtilis str. 168 coaD]
   note: natural substrates
   ids: KEGG R03035; MetaCyc PANTEPADENYLYLTRAN-RXN; SABIO-RK 12078,2884; BRENDA BR47876
27. (R)-pantoate + NAD+ = (R)-4-dehydropantoate + NADH + H+
   enzyme: pantoate 4-dehydrogenase (EC 1.1.1.106)
   note: natural substrates
   ids: KEGG R02471; MetaCyc PANTOATE-4-DEHYDROGENASE-RXN; BRENDA BR29172
28. (R)-pantoate + NADP+ = 2-dehydropantoate + NADPH + H+
   enzyme: 2-dehydropantoate 2-reductase (EC 1.1.1.169) [Saccharomyces cerevisiae S288C PAN5; Escherichia coli K-12 panE; Arabidopsis thaliana KPR; Bacillus subtilis subsp. subtilis str. 168 panE]; ketol-acid reductoisomerase (NADP+) (EC 1.1.1.86) [Saccharomyces cerevisiae S288C ILV5; Escherichia coli K-12 ilvC; Arabidopsis thaliana At3g58610; Bacillus subtilis subsp. subtilis str. 168 ilvC]
   note: natural substrates
   ids: KEGG R02472; MetaCyc 2-DEHYDROPANTOATE-REDUCT-RXN; SABIO-RK 2405; BRENDA BR29231,BS187414,BS434963
29. ATP + (R)-pantoate = ADP + (R)-4-phosphopantoate
   enzyme: pantoate kinase (EC 2.7.1.169)
   note: natural substrates
   ids: KEGG R09378; MetaCyc RXN-11782; SABIO-RK 15739; BRENDA BR49258,BS407155
30. ATP + 3'-dephospho-CoA = ADP + CoA
   enzyme: dephospho-CoA kinase (EC 2.7.1.24) [Homo sapiens COASY; Mus musculus Coasy; Saccharomyces cerevisiae S288C CAB5; Escherichia coli K-12 coaE; Arabidopsis thaliana COAE; Bacillus subtilis subsp. subtilis str. 168 coaE]
   note: natural substrates
   ids: KEGG R00130; MetaCyc DEPHOSPHOCOAKIN-RXN; SABIO-RK 48; BRENDA BR48063
31. (R)-4-dehydropantoate + NAD+ + H2O = (R)-3,3-dimethylmalate + NADH + H+
   enzyme: (R)-dehydropantoate dehydrogenase (EC 1.2.1.33)
   note: natural substrates
   ids: KEGG R03198; MetaCyc R-DEHYDROPANTOATE-DEHYDROGENASE-RXN; BRENDA BR29400
32. (R)-3,3-dimethylmalate + NAD+ = 3-methyl-2-oxobutanoate + CO2 + NADH + H+
   enzyme: dimethylmalate dehydrogenase (EC 1.1.1.84)
   note: natural substrates
   ids: KEGG R01211; MetaCyc DIMETHYLMALATE-DEHYDROGENASE-RXN; BRENDA BR22617
33. holo-[acyl-carrier protein] + H2O = 4'-phosphopantetheine + apo-[acyl-carrier protein]
   enzyme: [acyl-carrier-protein] phosphodiesterase (EC 3.1.4.14) [Escherichia coli K-12 acpH]
   note: natural substrates, generic, protein
   ids: KEGG R01623; BRENDA BR15954
34. CoA + apo-[acyl-carrier protein] = adenosine 3',5'-bisphosphate + holo-[acyl-carrier protein]
   enzyme:  (EC 2.7.8); holo-[acyl-carrier-protein] synthase (EC 2.7.8.7) [Homo sapiens AASDHPPT; Mus musculus Aasdhppt; Saccharomyces cerevisiae S288C LYS5, PPT2; Escherichia coli K-12 acpS, acpT; Bacillus subtilis subsp. subtilis str. 168 acpS, sfp]
   note: natural substrates
   ids: KEGG R01625; SABIO-RK 335; BRENDA BR48095,BS359963
Gene names in square brackets are Swiss-Prot proteins with that EC number.

Pathway: Pantothenate and CoA biosynthesis (KEGG pathway; reactions matched in BKMS-react)